Type: protein
Organism: Homo sapiens

Curated causal relations that act on it:
KLC2 (Kinesin light chain 2) up-regulates the activity of [this protein] by binding.
  Evidence (PMID 25855459; Homo sapiens, HeLa cell): Interestingly, bead capture assays indicated that the middle part of [this protein] (residues 585–1233) interacts directly with the KLC2 light chain of kinesin 1 (Fig. 3a and Extended Data Fig. 7a, b). Residues 735–773 of [this protein] were found to be necessary for its kinesin-1 binding (Fig. 3c and Extended Data Fig. 7b, c), and [this protein](Δ735–773)-positive LEs failed to translocate to the cell periphery (Extended Data Fig. 7e).

Regulated entity: FYCO1
Identifier: Q9BQS8
Protein name: FYVE and coiled-coil domain-containing protein 1